# The Francisella Siderophore Transporter (FST) Family (TC 9.A.51)

Transporter Classification Database family. Class 9: Incompletely Characterized Transport Systems; subclass 9.A: Recognized transporters of unknown biochemical mechanism. 1 transport systems.

9.A.51.1.1  The Francisella siderophore transporter, FslE Gram-negative BacteriaFslE of Francisella tularensis (Q5NIP1)
  Substrates: siderophore
  PMIDs: 15640799